TINAGL1: pathway-derived functional interactions
Reactome functional interaction network. Organism: Homo sapiens.

- TINAGL1 is acted on by [expression control] CREB1, NFIC.